Reaction: Periplasmic O antigen group O:11 polysaccharide with a short chain length (15 repeat units) + 4 undecaprenyl diphosphate = 5 Periplasmic O antigen group O:11 repeat unit on undecaprenyl diphosphate carrier
Not balanced or not checked.
Compounds:
- Periplasmic O antigen group O:11 polysaccharide with a short chain length (15 repeat units) (MNXM1092287; biggM:OA11_ST)
- undecaprenyl diphosphate (MNXM1364680; chebi:53042), C55H92O7P2, charge 0, SMILES CC(C)=CCCC(C)=CCCC(C)=CCCC(C)=CCCC(C)=CCCC(C)=CCCC(C)=CCCC(C)=CCCC(C)=CCCC(C)=CCCC(C)=CCOP(=O)(O)OP(=O)(O)O
- Periplasmic O antigen group O:11 repeat unit on undecaprenyl diphosphate carrier (MNXM1094390; biggM:udcpdglcnac_a1_3_rmn_a1_4_gal_b1_4_man)

The same reaction in each source database:
- BiGG: 4 Undecaprenyl diphosphate + Periplasmic O antigen group O:11 polysaccharide with a short chain length (15 repeat units) = 5 Periplasmic O antigen group O:11 repeat unit on undecaprenyl diphosphate carrier

Names: O-antigen group O:11 polymerase yielding a short O antigen length (15 repeat units)

Source identifiers: BiGG OA11PST
MetaNetX MNXR159833
